Top three molecular networks identified by Ingenuity Pathway Analysis: (A) Network 1
Identification of Familial Hodgkin Lymphoma Predisposing Genes Using Whole Genome Sequencing. Aayushi Srivastava, et al. Front Bioeng Biotechnol. 2020;8:179. PMC7067901, F2

The top three molecular networks identified by Ingenuity Pathway Analysis: (A) Network 1. Cancer, hematological disease, immunological disease; (B) Network 2. developmental disorder, endocrine system disorders, hereditary disorder; (C) Network 3. RNA post-transcriptional modification, cell death and survival, cellular movement. Genes from our input-data are shown in gray, genes from our prioritized candidate list are highlighted in peach.

Candidate Homo sapiens genes, from OCR of the figure and alias matching: MYLIP, ZMYM4, CCT3, TRRAP, TRPS1, YEATS4, DST, SLMAP, SFSWAP
